RANGAP1 (Homo sapiens): relations recorded in Comparative Toxicogenomics Database
Gene-to-gene relations here were derived automatically, often by joining two papers through a shared chemical. They need not mean that one gene acts on the other.

RANGAP1 has its expression controlled by FGF2 [PMID 37664457]; TP53 [PMID 19946333].
RANGAP1 is affected by 14-Deoxy-11,12-didehydroandrographolide [PMID 22101062]; 17beta-estradiol [PMID 19167446, 32145629]; 2,2',4,4'-Tetrabromodiphenyl ether [PMID 31675489]; 2-amino-14,16-dimethyloctadecan-3-ol [PMID 32044396]; 5-aza-2'-deoxycytidine [PMID 17908484]; Aflatoxin B2 alpha [PMID 30157460]; Bisphenol B [PMID 34186270]; Delta(9)-tetrahydrocannabinol [PMID 18454173]; Enterolactone [PMID 19167446]; FR900359 [PMID 37730182]; Lactic Acid [PMID 30851411]; N(alpha)-methyl-L-tryptophan [PMID 31054353]; Selenium [PMID 19244175]; Vitamin E [PMID 19244175]; Zinc deficiency [PMID 18593933]; aflatoxin B1 [PMID 19770486, 22100608, 30157460]; all-trans-retinoic acid [PMID 33167477]; benzene [PMID 19162166]; benzo[a]pyrene [PMID 27901495, 33278487]; benzo[a]pyrene diol epoxide I [PMID 19150397, 20018196]; bisphenol F [PMID 34186270]; caffeine [PMID 35688186]; chloropicrin [PMID 26352163]; cobalt dichloride [PMID 19320972, 22202117]; coumarin [PMID 35688186].
RANGAP1 is affected by coumestrol [PMID 19167446]; cyclosporin A [PMID 20106945, 25562108]; doxorubicin [PMID 29803840]; genistein [PMID 16705744]; ivermectin [PMID 32959892]; lead(0) [PMID 19921347]; lithocholic acid [PMID 21224350]; nickel atom [PMID 25583101]; nocodazole [PMID 21646468]; oridonin [PMID 25746355]; paracetamol [PMID 22230336, 29067470]; rigosertib [PMID 21646468, 24223200, 27150054]; sodium arsenite [PMID 33939924, 34032870]; sunitinib [PMID 31533062]; titanium dioxide [PMID 30910687]; valproic acid [PMID 29154799]; zinc dichloride [PMID 22202117].
RANGAP1 is in a complex with CAPRIN1; SUMO1.